# Ganglioside GD1a(NeuGc/NeuGc)(d18:1(4E))

SwissLipids class SLM:000758412.
Synonyms: alpha-N-glycoloylneuraminosyl-(2->3)-beta-D-galactosyl-(1->3)-N-acetyl-beta-D-galactosaminyl-(1->4)-[alpha-N-glycoloylneuraminosyl-(2->3)]-beta-D-galactosyl-(1->4)-beta-D-glucosyl-(1<->1')-ceramide(d18:1(4E))(2-)
Parent class: alpha-N-glycoloylneuraminosyl-(2->3)-beta-D-galactosyl-(1->3)-N-acetyl-beta-D-galactosaminyl-(1->4)-[alpha-N-glycoloylneuraminosyl-(2->3)]-beta-D-galactosyl-(1->4)-beta-D-glucosyl-(11')-ceramide(2-) 
Formula: C67H111N4O41R
SMILES: [C@@]1(O[C@H]2[C@H]([C@H](O[C@H]([C@@H]2O)O[C@@H]3[C@H](O[C@@H](OC[C@@H]([C@@H](/C=C/CCCCCCCCCCCCC)O)NC(=O)*)[C@@H]([C@H]3O)O)CO)CO)O[C@H]4[C@@H]([C@H]([C@@H](O)[C@H](O4)CO)O[C@@H]5O[C@@H]([C@@H]([C@@H]([C@H]5O)O[C@]6(O[C@]([C@@H]([C@H](C6)O)NC(CO)=O)([C@@H]([C@@H](CO)O)O)[H])C([O-])=O)O)CO)NC(C)=O)(O[C@]([C@H](NC(=O)CO)[C@H](C1)O)([C@@H]([C@H](O)CO)O)[H])C([O-])=O
ChEBI: CHEBI:142193
Lipid structures in the class: 85